Inositol Phosphate metabolism

Organism: Plasmodium falciparum 3D7
Source: Malaria Parasite Metabolic Pathways (MPMP)

Proteins in the map:
- 1-Phosphatidylinositol 4-kinase (EC 2.7.1.67): PF3D7_0311300 (phosphatidylinositol 3- and 4-kinase, putative); PF3D7_0419900 (phosphatidylinositol 4-kinase, putative); PF3D7_0509800 (phosphatidylinositol 4-kinase beta)
- 1-phosphatidylinositol-3-phosphate 5-kinase (EC 2.7.1.150): PF3D7_1412400
- 1-phosphatidylinositol-4-phosphate 5-kinase (EC 2.7.1.68): PF3D7_0110600 (phosphatidylinositol-4-phosphate 5-kinase); PF3D7_1010400 (morn repeat protein, putative, VIRMA); PF3D7_1031200 (MORN repeat-containing protein 1); PF3D7_1129600 (phosphatidylinositol-4-phosphate 5-kinase, putative)
- 3-phosphoinositide-dependent protein kinase 1 (EC 2.7.11.1): PF3D7_1121900
- ADP-ribosylation factor: PF3D7_1020900 (ADP-ribosylation factor 1)
- CDP diacylglycerol-inositol 3-phosphatidyltransferase (EC 2.7.8.11): PF3D7_1315600 (CDP-diacylglycerol--inositol 3-phosphatidyltransferase phosphatidylinositol synthase)
- Inositol 1-phosphatase (EC 3.1.3.25): PF3D7_0705500 (inositol-phosphate phosphatase, putative)
- inositol 5'-phosphatase (EC 3.1.3.36): PF3D7_0802500 (inositol 5-phosphatase, putative)
- Inositol-3-P synthase (EC 5.5.1.4): PF3D7_0511800 (inositol-3-phosphate synthase)
- Inositol-polyphosphate multikinase (EC 2.7.1.151): PF3D7_0514800 (inositol polyphosphate multikinase, putative); PF3D7_1316100 (inositol polyphosphate kinase, putative)
- phosphatidylinositol 3-kinase (EC 2.7.1.137): PF3D7_0515300
- Phosphatidylinositol transfer protein: PF3D7_0920700 (cral/trio domain-containing protein, putative); PF3D7_1351000 (phosphatidylinositol transfer protein, putative)
- phosphoinositide phosphatase sac1 (EC 3.1.3.56): PF3D7_1354200
- phosphoinositide phospholipase C (EC 3.1.4.11): PF3D7_1013500 (phosphoinositide-specific phospholipase C)
- Phosphoinositide-binding protein: PF3D7_0704400 (phosphoinositide-binding protein, putative); PF3D7_0720700 (phosphoinositide-binding protein px1); PF3D7_1146100 (ph-like domain-containing protein, putative); PF3D7_1337700 (phosphoinositide-binding protein ph2)
- phospholipid transfer protein: PF3D7_0104200 (StAR-related lipid transfer protein); PF3D7_1463600 (conserved Plasmodium protein, unknown function)
- Sec14: PF3D7_0626400 (CRAL/TRIO /Sec14 domain containing protein); PF3D7_0629900 (cral/trio domain-containing protein, putative); PF3D7_1127600 (CRAL/TRIO domain-containing protein, putative)

Category: Biochemistry > Lipid metabolism
